# C4a-C6a:*-O6a:C4a+O4a-C4a+O6a
KEGG reaction class RC03419 (atom-type changes at the reaction centre, the different atoms and the matched atoms)

[Substrate-product pairs]
Glyoxylate / Glyoxal

[Reactions]
Glyoxal + H2O + Oxygen <=> Glyoxylate + Hydrogen peroxide (R11351)
